Relations of Homo sapiens MCOLN2 in Comparative Toxicogenomics Database, through Pathway Commons

MCOLN2 is affected by (-)-epigallocatechin 3-gallate [PMID 22079256]; 17beta-estradiol [PMID 31614463]; 2,3,7,8-tetrachlorodibenzodioxine [PMID 22903824]; 5-aza-2'-deoxycytidine [PMID 23300844]; FR900359 [PMID 37730182]; N(alpha)-methyl-L-tryptophan [PMID 31054353]; S-(1,2-dichlorovinyl)-L-cysteine [PMID 35811015]; Vincristine [PMID 23649840]; aflatoxin B1 [PMID 30157460]; benzo[a]pyrene [PMID 27901495, 30157460]; benzo[e]pyrene [PMID 30157460]; chromium(6+) [PMID 30690063]; cisplatin [PMID 23300844, 27392435]; clodronic acid [PMID 25596134]; dioxygen [PMID 25596134]; lipopolysaccharide [PMID 35811015]; methapyrilene [PMID 30157460]; methcathinone [PMID 22303338]; methyl methanesulfonate [PMID 23649840]; nickel sulfate [PMID 22714537]; potassium chromate [PMID 22079256, 22714537]; protein kinase inhibitor [PMID 28003376]; sodium arsenite [PMID 22714537]; sulforaphane [PMID 26833863]; temozolomide [PMID 31758290].
MCOLN2 is affected by valproic acid [PMID 23179753, 24383497, 28001369].